A KEGG reference pathway (all organisms)

Interactions and regulation
GHRH activates GHRHR.
GHRHR activates GNAS.
GNAS activates ADCY1 group (ADCY1, ADCY2, ADCY3, ADCY4, ADCY5, ADCY6, ADCY7, ADCY8, ADCY9, ADCY10).
ADCY1 group activates 3',5'-Cyclic AMP.
3',5'-Cyclic AMP activates PKA.
PKA activates CREB1 group (CREB1, ATF2, ATF4, CREB3, CREB5, ATF6B) by phosphorylation.
PKA indirectly activates CACNA1S group (CACNA1S, CACNA1C, CACNA1D, CACNA1F).
CREB1 group induces expression of POU1F and FOS.
FOS induces expression of GH.
POU1F induces expression of GH.
SST activates SSTR1 group (SSTR1, SSTR2, SSTR3, SSTR5).
SSTR1 group activates GNAI.
GNAI inhibits ADCY1 group.
GHRL activates GHSR.
GHSR activates GNAQ/GNA11.
GHSR binds MRAP2.
GNAQ/GNA11 activates PLCB.
PLCB activates Diacylglycerol and D-myo-Inositol 1,4,5-trisphosphate.
Diacylglycerol activates PRKCA/PRKCB/PRKCG.
D-myo-Inositol 1,4,5-trisphosphate activates ITPR1/ITPR2/ITPR3.
Calcium cation activates PRKCA/PRKCB/PRKCG.
PRKCA/PRKCB/PRKCG activates CACNA1S group.
GH activates GHR.
GHR activates JAK2.
JAK2 activates PLCG1/PLCG2, SHC1 group (SHC1, SHC2, SHC3, SHC4), STAT1 group (STAT1, STAT3, STAT5A, STAT5B), IRS1 group (IRS1, IRS2, IRS3, IRS4) and PTK2.
PLCG1/PLCG2 activates Diacylglycerol and D-myo-Inositol 1,4,5-trisphosphate.
SHC1 group activates GRB2.
GRB2 activates SOS.
SOS activates HRAS/KRAS/NRAS.
HRAS/KRAS/NRAS activates RAF1.
RAF1 activates MAP2K1/MAP2K2 by phosphorylation.
MAP2K1/MAP2K2 activates ERK by phosphorylation.
ERK induces expression of IGF1, JUNB, SOCS1/SOCS2/SOCS3, IGFALS, FOS and IGFBP3.
IRS1 group activates PIK3R1_2_3/PIK3CA_B_D.
PIK3R1_2_3/PIK3CA_B_D activates AKT.
AKT inhibits GSK3B.
AKT indirectly activates MTOR.
MTOR induces expression of IGF1, JUNB, SOCS1/SOCS2/SOCS3, IGFALS, FOS and IGFBP3.
GSK3B represses expression of IGF1, JUNB, SOCS1/SOCS2/SOCS3, IGFALS, FOS and IGFBP3.
STAT1 group induces expression of IGF1, JUNB, SOCS1/SOCS2/SOCS3, IGFALS, FOS and IGFBP3.
PTK2 activates BCAR1 and CRK.
CRK activates MAP3K1.
MAP3K1 activates MAP2K3/MAP2K4/MAP2K6 by phosphorylation.
MAP2K3/MAP2K4/MAP2K6 activates JNK and P38 by phosphorylation.
BCAR1 activates MAP3K1.

Orthologs on the map
phosphatidylinositol-4,5-bisphosphate 3-kinase catalytic subunit alpha/beta/delta (PIK3CA_B_D, K00922) [EC 2.7.1.153]: human PIK3CA, PIK3CB, PIK3CD, PIK3CG
phosphatidylinositol phospholipase C, gamma-1 (PLCG1, K01116) [EC 3.1.4.11]: human PLCG1
phosphoinositide-3-kinase regulatory subunit alpha/beta/delta (PIK3R1_2_3, K02649): human P3R3URF-PIK3R3, PIK3R5, PIK3R1, PIK3R2, PIK3R3
classical protein kinase C alpha type (PRKCA, K02677) [EC 2.7.11.13]: human PRKCA, PRKCB, PRKCG; budding yeast PKC1
GTPase HRas (HRAS, K02833): human HRAS
glycogen synthase kinase 3 beta (GSK3B, K03083) [EC 2.7.11.26]: human GSK3B
son of sevenless (SOS, K03099): human SOS1, SOS2; budding yeast CDC25
somatostatin receptor 1 (SSTR1, K04217): human SSTR1
somatostatin receptor 2 (SSTR2, K04218): human SSTR2
somatostatin receptor 3 (SSTR3, K04219): human SSTR3
somatostatin receptor 5 (SSTR5, K04221): human SSTR5
growth hormone secretagogue receptor (GHSR, K04284): human GHSR
protein kinase A (PKA, K04345) [EC 2.7.11.11]: human PRKACA, PRKACB, PRKACG, PRKX; budding yeast TPK1, TPK3, TPK2
growth factor receptor-bound protein 2 (GRB2, K04364): human GRB2
RAF proto-oncogene serine/threonine-protein kinase (RAF1, K04366) [EC 2.7.11.1]: human RAF1
mitogen-activated protein kinase kinase 1 (MAP2K1, MEK1, K04368) [EC 2.7.12.2]: human MAP2K1
mitogen-activated protein kinase kinase 2 (MAP2K2, MEK2, K04369) [EC 2.7.12.2]: human MAP2K2
mitogen-activated protein kinase 1/3 (ERK, MAPK1_3, K04371) [EC 2.7.11.24]: human MAPK1, MAPK3; budding yeast FUS3, KSS1
cyclic AMP-dependent transcription factor ATF-4 (ATF4, CREB2, K04374): human ATF4
proto-oncogene protein c-fos (FOS, K04379): human FOS
mitogen-activated protein kinase kinase kinase 1 (MAP3K1, MEKK1, K04416) [EC 2.7.11.25]: human MAP3K1
mitogen-activated protein kinase kinase 4 (MAP2K4, MKK4, K04430) [EC 2.7.12.2]: human MAP2K4
mitogen-activated protein kinase kinase 3 (MAP2K3, MKK3, K04432) [EC 2.7.12.2]: human MAP2K3
mitogen-activated protein kinase kinase 6 (MAP2K6, MKK6, K04433) [EC 2.7.12.2]: human MAP2K6
C-crk adapter molecule crk (CRK, CRKII, K04438): human CRK, CRKL
mitogen-activated protein kinase 8/9/10 (c-Jun N-terminal kinase) (JNK, K04440) [EC 2.7.11.24]: human MAPK8, MAPK9, MAPK10
p38 MAP kinase (P38, K04441) [EC 2.7.11.24]: human MAPK14, MAPK11, MAPK13, MAPK12; budding yeast HOG1
Janus kinase 2 (JAK2, K04447) [EC 2.7.10.2]: human JAK2
cyclic AMP-dependent transcription factor ATF-2 (ATF2, CREBP1, K04450): human ATF2
RAC serine/threonine-protein kinase (AKT, K04456) [EC 2.7.11.1]: human AKT3, AKT1, AKT2
E1A/CREB-binding protein (EP300, CREBBP, K04498) [EC 2.3.1.48]: human CREBBP, EP300
growth hormone releasing hormone receptor (GHRHR, K04584): human GHRHR
guanine nucleotide-binding protein G(i) subunit alpha (GNAI, K04630): human GNAI1, GNAI2, GNAI3; budding yeast GPA2
guanine nucleotide-binding protein G(s) subunit alpha (GNAS, K04632): human GNAS
guanine nucleotide-binding protein G(q) subunit alpha (GNAQ, K04634): human GNAQ
guanine nucleotide-binding protein subunit alpha-11 (GNA11, K04635): human GNA11
signal transducer and activator of transcription 3 (STAT3, K04692): human STAT3
suppressor of cytokine signaling 1 (SOCS1, JAB, K04694): human SOCS1
suppressor of cytokine signaling 2 (SOCS2, CIS2, K04695): human SOCS2
suppressor of cytokine signaling 3 (SOCS3, CIS3, K04696): human SOCS3
voltage-dependent calcium channel L type alpha-1C (CACNA1C, CAV1.2, K04850): human CACNA1C
voltage-dependent calcium channel L type alpha-1D (CACNA1D, CAV1.3, K04851): human CACNA1D
voltage-dependent calcium channel L type alpha-1F (CACNA1F, CAV1.4, K04853): human CACNA1F
voltage-dependent calcium channel L type alpha-1S (CACNA1S, CAV1.1, K04857): human CACNA1S
inositol 1,4,5-triphosphate receptor type 1 (ITPR1, K04958): human ITPR1
inositol 1,4,5-triphosphate receptor type 2 (ITPR2, K04959): human ITPR2
inositol 1,4,5-triphosphate receptor type 3 (ITPR3, K04960): human ITPR3
growth hormone receptor (GHR, K05080): human GHR
somatostatin (SST, K05237): human SST
ghrelin (GHRL, K05254): human GHRL
growth hormone-releasing hormone (GHRH, K05260): human GHRH
growth hormone (GH, K05438): human CSH1, CSH2, CSHL1, GH1, GH2
insulin-like growth factor 1 (IGF1, K05459): human IGF1
focal adhesion kinase 1 (PTK2, FAK, K05725) [EC 2.7.10.2]: human PTK2
breast cancer anti-estrogen resistance 1 (BCAR1, CAS, K05726): human BCAR1
phosphatidylinositol phospholipase C, beta (PLCB, K05858) [EC 3.1.4.11]: human PLCB1, PLCB2, PLCB3, PLCB4
phosphatidylinositol phospholipase C, gamma-2 (PLCG2, K05859) [EC 3.1.4.11]: human PLCG2
cyclic AMP-responsive element-binding protein 1 (CREB1, K05870): human CREB1
SHC-transforming protein 1 (SHC1, K06279): human SHC2, SHC4, SHC3, SHC1
insulin receptor substrate 2 (IRS2, K07187): human IRS2
serine/threonine-protein kinase mTOR (MTOR, FRAP, K07203) [EC 2.7.11.1]: human MTOR; budding yeast TOR1, TOR2
GTPase KRas (KRAS, KRAS2, K07827): human KRAS; budding yeast RAS2, RAS1
GTPase NRas (NRAS, K07828): human NRAS
adenylate cyclase 1 (ADCY1, K08041) [EC 4.6.1.1]: human ADCY1
adenylate cyclase 2 (ADCY2, K08042) [EC 4.6.1.1]: human ADCY2
adenylate cyclase 3 (ADCY3, K08043) [EC 4.6.1.1]: human ADCY3
adenylate cyclase 4 (ADCY4, K08044) [EC 4.6.1.1]: human ADCY4
adenylate cyclase 5 (ADCY5, K08045) [EC 4.6.1.1]: human ADCY5
adenylate cyclase 6 (ADCY6, K08046) [EC 4.6.1.1]: human ADCY6
adenylate cyclase 7 (ADCY7, K08047) [EC 4.6.1.1]: human ADCY7
adenylate cyclase 8 (ADCY8, K08048) [EC 4.6.1.1]: human ADCY8
adenylate cyclase 9 (ADCY9, K08049) [EC 4.6.1.1]: human ADCY9
transcription factor jun-B (JUNB, K09028): human JUNB
cyclic AMP-responsive element-binding protein 5 (CREB5, CREBPA, K09047): human CREB5
cyclic AMP-responsive element-binding protein 3 (CREB3, K09048): human CREB3, CREB3L4, CREB3L2, CREB3L3, CREB3L1
cyclic AMP-dependent transcription factor ATF-6 beta (ATF6B, CREBL1, K09049): human ATF6B
POU domain transcription factor, class 1 (POU1F, PIT1, K09363): human POU1F1
insulin-like growth factor-binding protein 3 (IGFBP3, K10138): human IGFBP3
signal transducer and activator of transcription 1 (STAT1, K11220): human STAT1
signal transducer and activator of transcription 5A (STAT5A, K11223): human STAT5A
signal transducer and activator of transcription 5B (STAT5B, K11224): human STAT5B
adenylate cyclase 10 (ADCY10, K11265) [EC 4.6.1.1]: human ADCY10
insulin receptor substrate 1 (IRS1, K16172): human IRS1
insulin-like growth factor-binding protein complex acid labile subunit (IGFALS, ALS, K17256): human IGFALS
insulin receptor substrate 3 (IRS3, K17445)
insulin receptor substrate 4 (IRS4, K17446): human IRS4
SHC-transforming protein 2 (SHC2, K17447): human SHC2
SHC-transforming protein 3 (SHC3, K17448): human SHC3
SHC-transforming protein 4 (SHC4, K17449): human SHC4
classical protein kinase C beta type (PRKCB, K19662) [EC 2.7.11.13]: human PRKCB
classical protein kinase C gamma type (PRKCG, K19663) [EC 2.7.11.13]: human PRKCG
melanocortin-2 receptor accessory protein 2 (MRAP2, K25968): human MRAP2

Compounds
Calcium cation (C00076)
Diacylglycerol (C00165)
3',5'-Cyclic AMP (C00575)
D-myo-Inositol 1,4,5-trisphosphate (C01245)

Name of this pathway: Growth hormone synthesis, secretion and action
KEGG reference pathway map04935
Class: Organismal Systems > Endocrine system

Growth hormone (GH) is a peptide hormone secreted from the anterior pituitary and plays a critical role in cell growth, development, and metabolism throughout the body. GH secretion occurs episodically and is primarily under the control of two hypothalamic neuroendocrine hormones: GH-releasing hormone (GHRH), which stimulates GH secretion, and somatostatin, which inhibits GH secretion. GHRH interacts with a G protein-coupled receptor (GHRHR) in somatotroph cells to activate the cAMP signaling pathway, which leads to increased GH mRNA transcription and release. Once released into the circulation, GH binds to cell-surface GHR in target tissues such as liver, muscle, bone, and adipose tissue. Binding leads to activation of JAK2 that in turn triggers an array of signaling cascade including Raf-MEK-ERK, PI3K-Akt, and STAT5. ERK, Akt, and STAT5 all promote growth via the synthesis and secretion of IGF-1.

Network elements (human)
GH-Jak-STAT signaling pathway (N00907)
GHRHR-PKA-GH signaling pathway (N00910)

Related pathways
MAPK signaling pathway (map04010)
Calcium signaling pathway (map04020)
cAMP signaling pathway (map04024)
JAK-STAT signaling pathway (map04630)

References
Nishad R et al. Growth Hormone and Metabolic Homeostasis Eur Med J 6:78-87 (2018)
Lu M et al. Targeting growth hormone function: strategies and therapeutic applications. Signal Transduct Target Ther 4:3 (2019) doi:10.1038/s41392-019-0036-y
Argetsinger LS and Carter-Su C. Mechanism of signaling by growth hormone receptor. Physiol Rev 76:1089-107 (1996) PMID:8874495
Carter-Su C et al. Molecular mechanism of growth hormone action. Annu Rev Physiol 58:187-207 (1996) PMID:8815791
Carter-Su C et al. Role of the tyrosine kinase JAK2 in signal transduction by growth hormone. Pediatr Nephrol 14:550-7 (2000) doi:10.1007/s004670000366
Dehkhoda F et al. The Growth Hormone Receptor: Mechanism of Receptor Activation, Cell Signaling, and Physiological Aspects. Front Endocrinol (Lausanne) 9:35 (2018) doi:10.3389/fendo.2018.00035
Carter-Su C et al. Growth hormone signaling pathways. Growth Horm IGF Res 28:11-5 (2016) doi:10.1016/j.ghir.2015.09.002
Berryman DE et al. Developments in our understanding of the effects of growth hormone on white adipose tissue from mice: implications to the clinic. Expert Rev Endocrinol Metab 11:197-207 (2016) doi:10.1586/17446651.2016.1147950
Zhu T et al. Growth hormone stimulates the formation of a multiprotein signaling complex involving p130(Cas) and CrkII. Resultant activation of c-Jun N-terminal kinase/stress-activated protein kinase (JNK/SAPK). J Biol Chem 273:33864-75 (1998) PMID:9837978
Choi S (ed). Encyclopedia of Signaling Molecules Springer International Publishing doi:10.1007/978-1-4614-6438-9_101674-1
Gracia-Navarro F et al. Research progress in the stimulatory inputs regulating growth hormone (GH) secretion. Comp Biochem Physiol B Biochem Mol Biol 132:141-50 (2002) doi:10.1016/s1096-4959(01)00544-9
Bertherat J. Nuclear effects of the cAMP pathway activation in somatotrophs. Horm Res 47:245-50 (1997) PMID:9167959
Tuggle CK and Trenkle A. Control of growth hormone synthesis. Domest Anim Endocrinol 13:1-33 (1996) PMID:8625613
Cohen LE et al. CREB-independent regulation by CBP is a novel mechanism of human growth hormone gene expression. J Clin Invest 104:1123-30 (1999) doi:10.1172/JCI7308
Khatib N et al. Ghrelin: ghrelin as a regulatory Peptide in growth hormone secretion. J Clin Diagn Res 8:MC13-7 (2014) doi:10.7860/JCDR/2014/9863.4767
Lengyel AM. From growth hormone-releasing peptides to ghrelin: discovery of new modulators of GH secretion. Arq Bras Endocrinol Metabol 50:17-24 (2006) doi:10.1590/s0004-27302006000100004
Anderson LL et al. Physiology of ghrelin and related peptides. Domest Anim Endocrinol 29:111-44 (2005) doi:10.1016/j.domaniend.2005.02.033
Camina JP et al. Regulation of ghrelin secretion and action. Endocrine 22:5-12 (2003) doi:10.1385/ENDO:22:1:5
Yang SK et al. Influence of membrane ion channel in pituitary somatotrophs by hypothalamic regulators. Cell Calcium 51:231-9 (2012) doi:10.1016/j.ceca.2011.12.005
Melmed S. Acromegaly pathogenesis and treatment. J Clin Invest 119:3189-202 (2009) doi:10.1172/JCI39375
Rouault AAJ et al. The GPCR accessory protein MRAP2 regulates both biased signaling and constitutive activity of the ghrelin receptor GHSR1a. Sci Signal 13:eaax4569 (2020) doi:10.1126/scisignal.aax4569
PubMed ids linked to this entry: 10525051, 10912517, 11997217, 14610293, 15927771, 16628271, 19884662, 22243899, 25302229, 26421979, 28435436, 29487568, 30775002, 8625613, 9837978, 8815791, 8874495, 9167959, 31911434
